# ADAM22
Organism: Homo sapiens
Protein name: Disintegrin and metalloproteinase domain-containing protein 22

Ligands in cell-cell communication lists:
LGI1 (Leucine-rich glioma-inactivated protein 1): listed by ConnectomeDB2025, LIANA consensus, connectomeDB2020; secreted ligand; inferred from the human pair; PMID 18974846
LGI2 (Leucine-rich repeat LGI family member 2): listed by ConnectomeDB2025, LIANA consensus, connectomeDB2020; secreted ligand; inferred from the human pair; PMID 21829378
LGI3 (Leucine-rich repeat LGI family member 3): listed by ConnectomeDB2025, LIANA consensus, connectomeDB2020; secreted ligand; inferred from the human pair; PMID 20220021
LGI4 (Leucine-rich repeat LGI family member 4): listed by ConnectomeDB2025, LIANA consensus, connectomeDB2020; secreted ligand; inferred from the human pair; PMID 20220021, 18974846